Organism: Saccharomyces cerevisiae S288C
Source: Saccharomyces Genome Database

Targets (2):
- HHT1 (YBR010W), histone H3: Western blot
- HHT2 (YNL031C), histone H3: Western blot

Regulator: NGG1
Regulator gene: YDR176W, histone acetyltransferase NGG1
